A lipid-related gene of Caenorhabditis elegans (LIPID MAPS Proteome Database).

Domains: BTB/POZ_fold; E3_ubiquit_lig_SCF_Skp; Skp1_comp; Skp1_comp_POZ; Skp1_comp_dimer

The entry described above is skr-3, Protein SKR-3 (Caenorhabditis elegans).